TRNA-queuosine biosynthesis in Streptococcus suis (strain 05ZYH33)

Class: tRNA modification

Member: Queuine tRNA-ribosyltransferase, gene tgt (SSU05_1374), UniProt A4VW51, EC 2.4.2.29
  7-aminomethyl-7-carbaguanine + guanosine(34) in tRNA = 7-aminomethyl-7-carbaguanosine(34) in tRNA + guanine [RHEA:24104]
  Cofactors: Zn(2+)
  Evidence for the pathway: by sequence model
